wybutosine biosynthesis

Organisms with evidence: Saccharomyces cerevisiae, Pyrococcus abyssi, Pyrococcus horikoshii
Source: MetaCyc
The source copy stores no step order; order and directions below are inferred from shared metabolites.

Identifier: PWY-7283
Pathway class: Nucleic Acid Processing
Sub-pathways: 7-(3-amino-3-carboxypropyl)-wyosine biosynthesis
Expected taxonomic range: Eukaryota
Key reactions: 7-(3-amino-3-methylcarboxypropyl)-wyosine carboxycarbonylase; 7-(3-amino-3-carboxypropyl)-wyosine methyltransferase

Reaction steps:
1. S-adenosyl-L-methionine + guanine37 in tRNAPhe => an N1-methylguanine37 in tRNAPhe + S-adenosyl-L-homocysteine + H+ (EC 2.1.1.228; RXN-14517)
   enzyme: tRNAPhe (guanine37-N1)-methyltransferase [Saccharomyces cerevisiae], encoded by TRM5 (YHR070W)
   enzyme: tRNA (guanine37-N1)-methyltransferase [Pyrococcus abyssi], encoded by trm5b (PYRAB07390), trm5a (PYRAB01130)
2. S-adenosyl-L-methionine + an N1-methylguanine37 in tRNAPhe + pyruvate => 4-demethylwyosine37 in tRNAPhe + L-methionine + 5'-deoxyadenosine + CO2 + H2O (EC 4.1.3.44; RXN-14516)
   enzyme: tRNA-4-demethylwyosine synthase [Pyrococcus horikoshii], encoded by taw1 (PH1705); cofactors: a [4Fe-4S] iron-sulfur cluster
   enzyme: tRNA-4-demethylwyosine synthase [Saccharomyces cerevisiae], encoded by TYW1 (YPL207W); cofactors: a [4Fe-4S] iron-sulfur cluster
3. S-adenosyl-L-methionine + 4-demethylwyosine37 in tRNAPhe => S-methyl-5'-thioadenosine + 7-[(3S)-3-amino-3-carboxypropyl]-4-demethylwyosine37 in tRNAPhe + H+ (EC 2.5.1.114; RXN-14518)
   enzyme: tRNA 4-demethylwyosine α-amino-α-carboxypropyltransferase [Saccharomyces cerevisiae], encoded by TYW2 (YML005W)
   enzyme: tRNA 4-demethylwyosine α-amino-α-carboxypropyltransferase [Pyrococcus horikoshii], encoded by taw2 (PH0793)
4. S-adenosyl-L-methionine + 7-[(3S)-3-amino-3-carboxypropyl]-4-demethylwyosine37 in tRNAPhe => S-adenosyl-L-homocysteine + 7-[(3S)-(3-amino-3-carboxypropyl)]-wyosine37 in tRNAPhe + H+ (EC 2.1.1.282; RXN-14519)
   enzyme: tRNAPhe[7-[(3S)-(3-amino-3-carboxypropyl)-4-demethyl]wyosine-N4]-methyltransferase [Saccharomyces cerevisiae], encoded by TYW3 (YGL050W)
   enzyme: tRNAPhe 7-[(3-amino-3-carboxypropyl)-4-demethylwyosine37-N4]-methyltransferase [Pyrococcus abyssi], encoded by taw3-1 (PYRAB09170), taw3-2 (PYRAB02890)
5. S-adenosyl-L-methionine + 7-[(3S)-(3-amino-3-carboxypropyl)]-wyosine37 in tRNAPhe => 7-[(3S)-4-methoxy-(3-amino-3-carboxypropyl)]-wyosine37 in tRNAPhe + S-adenosyl-L-homocysteine (EC 2.1.1.290; RXN-14528)
   enzyme: 7-(3-amino-3-carboxypropyl)-wyosine methyltransferase [Saccharomyces cerevisiae], encoded by TYW4 (YOL141W)
6. S-adenosyl-L-methionine + 7-[(3S)-4-methoxy-(3-amino-3-carboxypropyl)]-wyosine37 in tRNAPhe + CO2 => wybutosine37 in tRNAPhe + S-adenosyl-L-homocysteine + 2 H+ (EC 2.3.1.231; RXN-14520)
   enzyme: 7-(3-amino-3-methylcarboxypropyl)-wyosine carboxycarbonylase [Saccharomyces cerevisiae], encoded by TYW4 (YOL141W)

Genes (11): TRM5, trm5b, trm5a, taw1, TYW1, TYW2, taw2, TYW3, taw3-1, taw3-2, TYW4
